Curated chemical-gene interactions, Comparative Toxicogenomics Database
Organism: Mesocricetus auratus

Interactions in context:
- the compound binds to and affects the activity of ADRA1B protein (PMID 9614205)

Compound: Naphazoline (MeSH D009278)
